Relations of Homo sapiens DDX39B in Comparative Toxicogenomics Database, through Pathway Commons
This database curates links between chemicals and genes. Its gene-to-gene pairs are inferred by rule, often only because both genes are linked to the same chemical, so the cited papers may not show a direct effect.

DDX39B has its expression controlled by NOG [PMID 27188386].
DDX39B has its state changed by OGA.
DDX39B is affected by 2-amino-14,16-dimethyloctadecan-3-ol [PMID 32044396]; 5-fluorouracil [PMID 16510598]; Arsenic [PMID 25304211]; Arsenic Trioxide [PMID 25419056]; Enterolactone [PMID 19167446]; Lactic Acid [PMID 30851411]; Selenium [PMID 19244175]; Vitamin E [PMID 19244175]; benzo[a]pyrene [PMID 27901495]; bisphenol A [PMID 29275510, 32145629, 34186270]; bisphenol F [PMID 34186270]; caffeine [PMID 35688186]; calcium dichloride [PMID 25824407]; carcinogenic agent [PMID 22269147]; coumestrol [PMID 19167446]; dorsomorphin [PMID 27188386]; doxorubicin [PMID 29803840]; enzyme inhibitor [PMID 23301498]; ivermectin [PMID 32959892]; paracetamol [PMID 22230336, 33387578]; ribonucleotide; temozolomide [PMID 31758290]; thimerosal [PMID 27188386]; trichostatin A [PMID 27188386]; urethane [PMID 28818685].
DDX39B is affected by valproic acid [PMID 19101580, 25979313]; vanadyl sulfate [PMID 16330358]; vorinostat [PMID 27188386].